Reaction: H2O + scyllo-Inositol hexakisphosphate <-> Phosphate + scyllo-Inositol pentakisphosphate (SABIO-RK)

Gallus gallus: multiple inositol-polyphosphate phosphatase (EC 3.1.3.62), MINPP1 (F1NPQ2). Source: Avian multiple inositol polyphosphate phosphatase is an active phytase that can be engineered to help ameliorate the planet's phosphate crisis (PMID 16759730).
  scyllo-Inositol hexakisphosphate + H2O => scyllo-Inositol pentakisphosphate + Phosphate; recombinant; pH 5, 40 °C; Km(scyllo-Inositol hexakisphosphate) 0.00174 ± 0.00036 M, Vmax 1.5e-06 ± 6.667e-08 mol s^-1 g^-1